L-tryptophan biosynthesis in Sodalis glossinidius (strain morsitans)

Class: Amino-acid biosynthesis

Sub-pathway: L-tryptophan from chorismate
Step 2 of 5: Anthranilate phosphoribosyltransferase, gene trpD (SG1400), UniProt Q2NT50, EC 2.4.2.18
  N-(5-phospho-beta-D-ribosyl)anthranilate + diphosphate = 5-phospho-alpha-D-ribose 1-diphosphate + anthranilate [RHEA:11768]
  Cofactors: Mg(2+)
  Function: Catalyzes the transfer of the phosphoribosyl group of 5-phosphorylribose-1-pyrophosphate (PRPP) to anthranilate to yield N-(5'-phosphoribosyl)-anthranilate (PRA).
  Evidence for the pathway: by sequence model
Step 5 of 5: Tryptophan synthase alpha chain, gene trpA (SG1397), UniProt Q2NT53, EC 4.2.1.20
  (1S,2R)-1-C-(indol-3-yl)glycerol 3-phosphate + L-serine = D-glyceraldehyde 3-phosphate + L-tryptophan + H2O [RHEA:10532]
  Function: The alpha subunit is responsible for the aldol cleavage of indoleglycerol phosphate to indole and glyceraldehyde 3-phosphate.
  Evidence for the pathway: by sequence model
Step 5 of 5: Tryptophan synthase beta chain, gene trpB (SG1398), UniProt Q2NT52, EC 4.2.1.20
  (1S,2R)-1-C-(indol-3-yl)glycerol 3-phosphate + L-serine = D-glyceraldehyde 3-phosphate + L-tryptophan + H2O [RHEA:10532]
  Cofactors: pyridoxal 5'-phosphate
  Function: The beta subunit is responsible for the synthesis of L-tryptophan from indole and L-serine.
  Evidence for the pathway: by sequence model
